Reaction: 3 Malonyl-CoA + Butanoyl-CoA <-> Unknown + 4 Coenzyme A + 3 CO2 (SABIO-RK)

Medicago sativa: naringenin-chalcone synthase (EC 2.3.1.74), CHS2 (P30074). Source: Expanding the biosynthetic repertoire of plant type III polyketide synthases by altering starter molecule specificity (PMID 11959984).
  Malonyl-CoA + Butanoyl-CoA => CO2 + Coenzyme A + Unknown; recombinant; pH 7, 25 °C; concentration(Malonyl-CoA) 0.0005 M, Km(Butanoyl-CoA) 4.2e-06 M, kcat 0.01517 s^-1, kcat/Km(Butanoyl-CoA) 3611 M^-1 s^-1, concentration(Butanoyl-CoA) 5e-07 to 0.00018 M
  Malonyl-CoA + Butanoyl-CoA => Coenzyme A + Unknown + CO2